One subsystem of Koduru2022 - Lactococcus lactis subsp. cremoris MG1363 (BioModels MODEL2210190011), a genome-scale metabolic model of Lactococcus lactis: 24 reactions and 28 genes.

- L_Alanine + ATP + tRNA Ala -> L Alanyl tRNA Ala + AMP + H + Diphosphate in the cytosol. Alanyl tRNA synthetase (EC 6.1.1.7), encoded by COBRAProtein68 [LLMG_RS09540].
- L_Arginine + ATP + tRNA Arg -> AMP + L Arginyl tRNA Arg + H + Diphosphate in the cytosol. Arginyl tRNA synthetase (EC 6.1.1.19), encoded by COBRAProtein85 [LLMG_RS11600].
- L_Asparagine + ATP + tRNA Asn -> AMP + L Asparaginyl tRNA Asn + H + Diphosphate in the cytosol. Asparaginyl tRNA synthetase (EC 6.1.1.22), encoded by COBRAProtein98 [LLMG_RS10095].
- L_Aspartate + ATP + tRNA Asp -> AMP + L Aspartyl tRNA Asp + H + Diphosphate in the cytosol. Aspartyl tRNA synthetase (EC 6.1.1.12), encoded by COBRAProtein102 [LLMG_RS11115].
- L Aspartyl tRNA Asp + ATP + L_Glutamine + H2O -> ADP + L Asparaginyl tRNA Asn + L_Glutamate + Phosphate in the cytosol. aspartyl-tRNAAsn amidotransferase (EC 6.3.5.4), encoded by (COBRAProtein94 [LLMG_RS00935] or COBRAProtein96 [LLMG_RS00945]) and COBRAProtein95 [LLMG_RS00940] and COBRAProtein93 [LLMG_RS00930] and COBRAProtein90 [LLMG_RS09135].
- ATP + L_Glutamine + L Glutamyl tRNA Glu + H2O <-> ADP + L Glutaminyl tRNA Gln + L_Glutamate + H + Phosphate in the cytosol. glutamyl-tRNA(Gln):L-glutamine amido-ligase (ADP-forming) (EC 6.3.5.7), encoded by COBRAProtein94 [LLMG_RS00935] and COBRAProtein95 [LLMG_RS00940] and COBRAProtein93 [LLMG_RS00930].
- ATP + L_Glutamate + tRNA Glu -> AMP + L Glutamyl tRNA Glu + H + Diphosphate in the cytosol. Glutamyl tRNA synthetase (EC 6.1.1.17), encoded by COBRAProtein273 [LLMG_RS11690].
- ATP + L_Glutamate + tRNA Gln -> AMP + glutamine tRNA charged with glutamate + H + Diphosphate in the cytosol. Glutamyl tRNAgln synthetase (EC 6.1.1.17), encoded by COBRAProtein273 [LLMG_RS11690].
- ATP + glutamine tRNA charged with glutamate + Ammonium -> AMP + L Glutaminyl tRNA Gln + H + Diphosphate in the cytosol. Glutaminyl tRNA synthetase (EC 6.1.1.18), encoded by COBRAProtein94 [LLMG_RS00935] and COBRAProtein95 [LLMG_RS00940] and COBRAProtein93 [LLMG_RS00930].
- ATP + L_Cysteine + tRNA Cys -> AMP + L Cysteinyl tRNA Cys + H + Diphosphate in the cytosol. Cysteinyl tRNA synthetase (EC 6.1.1.16), encoded by COBRAProtein150 [LLMG_RS10195].
- ATP + Glycine + tRNA Gly -> AMP + Glycyl tRNA Gly + H + Diphosphate in the cytosol. Glycyl tRNA synthetase (EC 6.1.1.14), encoded by COBRAProtein282 [LLMG_RS07450] and COBRAProtein283 [LLMG_RS07455].
- ATP + L_Histidine + tRNA His -> AMP + H + L Histidyl tRNA His + Diphosphate in the cytosol. Histidyl tRNA synthetase (EC 6.1.1.21), encoded by COBRAProtein310 [LLMG_RS11125] or COBRAProtein309 [LLMG_RS06580].
- ATP + L_Isoleucine + tRNA Ile -> AMP + H + L Isoleucyl tRNA Ile + Diphosphate in the cytosol. Isoleucyl tRNA synthetase (EC 6.1.1.5), encoded by COBRAProtein325 [LLMG_RS10255].
- ATP + L_Leucine + tRNA Leu -> AMP + H + L Leucyl tRNA Leu + Diphosphate in the cytosol. Leucyl tRNA synthetase (EC 6.1.1.4), encoded by COBRAProtein338 [LLMG_RS08750].
- ATP + L_Lysine + tRNA Lys -> AMP + H + L Lysine tRNA Lys + Diphosphate in the cytosol. Lysyl tRNA synthetase (EC 6.1.1.6), encoded by COBRAProtein340 [LLMG_RS01995].
- ATP + L_Methionine + tRNA Met -> AMP + H + L Methionyl tRNA Met + Diphosphate in the cytosol. Methionyl tRNA synthetase (EC 6.1.1.10), encoded by COBRAProtein367 [LLMG_RS08860].
- ATP + L_Phenylalanine + tRNA Phe -> AMP + H + L Phenylalanyl tRNA Phe + Diphosphate in the cytosol. Phenylalanyl tRNA synthetase (EC 6.1.1.20), encoded by COBRAProtein439 [LLMG_RS02080] or (COBRAProtein440 [LLMG_RS11025] and COBRAProtein441 [LLMG_RS11030]).
- ATP + L_Proline + tRNA Pro -> AMP + H + Diphosphate + L Prolyl tRNA Pro in the cytosol. Prolyl tRNA synthetase (EC 6.1.1.15), encoded by COBRAProtein468 [LLMG_RS12095].
- ATP + L_Serine + tRNA Ser -> AMP + H + Diphosphate + L Seryl tRNA Ser in the cytosol. Seryl tRNA synthetase (EC 6.1.1.11), encoded by COBRAProtein508 [LLMG_RS03735].
- ATP + L_Threonine + tRNA Thr -> AMP + H + Diphosphate + L Threonyl tRNA Thr in the cytosol. Threonyl tRNA synthetase (EC 6.1.1.3), encoded by COBRAProtein525 [LLMG_RS10900].
- ATP + tRNA Trp + L_Tryptophan -> AMP + H + Diphosphate + L Tryptophanyl tRNA Trp in the cytosol. Tryptophanyl tRNA synthetase (EC 6.1.1.2), encoded by COBRAProtein538 [LLMG_RS00430].
- ATP + tRNA Tyr + L_Tyrosine -> AMP + H + Diphosphate + L Tyrosyl tRNA Tyr in the cytosol. Tyrosyl tRNA synthetase (EC 6.1.1.1), encoded by COBRAProtein539 [LLMG_RS02055].
- ATP + tRNA Val + L_Valine -> AMP + H + Diphosphate + L Valyl tRNA Val in the cytosol. Valyl tRNA synthetase (EC 6.1.1.9), encoded by COBRAProtein565 [LLMG_RS12325].
- ATP + L_Serine + TRNA(SeCys) -> AMP + Diphosphate + L-Seryl-tRNA(Sec) in the cytosol. Seryl-tRNA synthetase (selenocystein) (EC 6.1.1.11), encoded by COBRAProtein508 [LLMG_RS03735].

Genes: COBRAProtein68, COBRAProtein85, COBRAProtein94, COBRAProtein96, COBRAProtein95, COBRAProtein93, COBRAProtein90, COBRAProtein98, COBRAProtein102, COBRAProtein150, COBRAProtein273, COBRAProtein282, COBRAProtein283, COBRAProtein310, COBRAProtein309, COBRAProtein325, COBRAProtein338, COBRAProtein340, COBRAProtein367, COBRAProtein439, COBRAProtein440, COBRAProtein441, COBRAProtein468, COBRAProtein508, COBRAProtein525, COBRAProtein538, COBRAProtein539, COBRAProtein565

Subsystem: Aminoacyl-tRNA biosynthesis